MNXR114649: methylglyoxal:oxygen oxidoreductase

Reaction: H(+) + pyruvate + H2O2 = methylglyoxal + O2 + H2O
Mass and charge balanced.
Compounds:
- H(+) (MNXM1; mnx:PROTON), H, charge 1, SMILES [H+]
- pyruvate (MNXM23; chebi:15361), C3H3O3, charge -1, SMILES CC(=O)C(=O)[O-]
- H2O2 (MNXM732620; chebi:16240), H2O2, charge 0, SMILES [H]OO[H]
- methylglyoxal (MNXM310; chebi:17158), C3H4O2, charge 0, SMILES CC(=O)C=O
- O2 (MNXM735438; chebi:15379), O2, charge 0, SMILES O=O
- H2O (WATER; mnx:WATER), H2O, charge 0, SMILES [H]O[H]
EC numbers: 1.2.3.15 ((methyl)glyoxal oxidase)

The same reaction in each source database:
- KEGG R11352 (methylglyoxal:oxygen oxidoreductase): Methylglyoxal + H2O + Oxygen <=> Pyruvate + Hydrogen peroxide
- MetaCyc RXN-17510: methylglyoxal + dioxygen + H2O => pyruvate + hydrogen peroxide + H+
- Rhea 49636: methylglyoxal + O2 + H2O = pyruvate + H2O2 + H(+)
- ModelSEED rxn47270: H2O + O2 + 2-Oxopropanal = Pyruvate + H2O2 + H+
